An enzyme

Reaction:
UDP + N-acetyl-alpha-D-muramate 1-phosphate = UDP-N-acetyl-alpha-D-muramate + phosphate

Reactions in KEGG:
N-Acetylmuramic acid alpha-1-phosphate + UTP <=> UDP-N-acetylmuramate + Diphosphate (R11025)

Substrates:
UDP; N-acetyl-alpha-D-muramate 1-phosphate

Products:
UDP-N-acetyl-alpha-D-muramate; phosphate

Pathways:
Amino sugar and nucleotide sugar metabolism (map00520)
Metabolic pathways (map01100)

The enzyme described above: N-acetyl-alpha-D-muramate 1-phosphate uridylyltransferase
EC 2.7.7.99
Class: Transferases > Transferring phosphorus-containing groups > Nucleotidyltransferases
Systematic name: UDP:N-acetyl-alpha-D-muramate 1-phosphate uridylyltransferase
Also called: murU (gene name)

Comment:
The enzyme, characterized from Pseudomonas species, participates in a peptidoglycan salvage pathway.

Orthologs:
N-acetyl-alpha-D-muramate 1-phosphate uridylyltransferase (murU, K00992)

History:
EC 2.7.7.99 created 2017

References:
Gisin J et al. A cell wall recycling shortcut that bypasses peptidoglycan de novo biosynthesis. Nat Chem Biol 9:491-3 (2013) PMID:23831760
Renner-Schneck M et al. Crystal Structure of the N-Acetylmuramic Acid alpha-1-Phosphate (MurNAc-alpha1-P) Uridylyltransferase MurU, a Minimal Sugar Nucleotidyltransferase and Potential Drug Target Enzyme in Gram-negative Pathogens. J Biol Chem 290:10804-13 (2015) PMID:25767118
